Organism: Mus musculus
Source: PhosphoSitePlus regulatory sites

Modified sites with a known effect (3):
- S90 phosphorylation: LRCALNKsREFNLMY | domain IRF | function: activity, induced | process: cell differentiation, induced; transcription, induced | PMID 31578523
- S413 phosphorylation: FSGDFTRsFDSGSVR | function: phosphorylation | note: stimulates phosphorylation of S90 | PMID 31578523
- S424 phosphorylation: GSVRLQIsTPDIKDN | function: activity, induced; phosphorylation | process: cell differentiation, induced; transcription, induced | PMID 31578523

Protein: Irf6 (interferon regulatory factor 6)
Protein type: DNA-binding; Transcription factor
UniProt: P97431
